Complex: alpha-1,6-mannosyltransferase complex, M-Pol I variant
Organism: Saccharomyces cerevisiae S288C
Complex Portal accession: CPX-1672
Also called: M-Pol I complex; Mannan polymerase I; Mannosyltransferase Complex M-Pol I
Assembly: Heterodimer

Role in the initiation and extension of an alpha -1,6-linked polymannose backbone as a first step in mannan synthesis, a branched polymer attached to the glycans of many of the proteins destined for the cell wall.

Gene Ontology: alpha-1,6-mannosyltransferase activity (GO:0000009); alpha-1,6-mannosyltransferase complex (GO:0000136); cell wall mannoprotein biosynthetic process (GO:0000032)

Components:
VAN1 (Mannan polymerase I complex VAN1 subunit, UniProt P23642), 1 copy
MNN9 (Mannan polymerase complexes subunit MNN9, UniProt P39107), 1 copy

Evidence: physical interaction evidence used in manual assertion (ECO:0000353); intact:EBI-2625310
References: PMID 24026536